alpha-xenorhabdolysin, Xenorhabdus nematophila
Ovis aries, Comparative Toxicogenomics Database, MeSH C519450

Effects on cell and tissue processes:
- alpha-xenorhabdolysin, Xenorhabdus nematophila results in increased positive regulation of cytolysis, in Erythrocytes (PMID 12441337)
- Polyethylene Glycols inhibits the reaction [alpha-xenorhabdolysin, Xenorhabdus nematophila results in increased positive regulation of cytolysis], in Erythrocytes (PMID 12441337)
- tetrabutylammonium inhibits the reaction [alpha-xenorhabdolysin, Xenorhabdus nematophila results in increased positive regulation of cytolysis], in Erythrocytes (PMID 12441337)
